Pathway figure: Scheme of ROS signaling/effects and defense system in the skin
Paper: Copper/Zinc Superoxide Dismutase in Human Skin: Current Knowledge. Giovanna G. Altobelli, et al. Front Med (Lausanne). 2020;7:183. PMC7235401, F1
Text mining of the figure suggests these Homo sapiens genes: STAMBP, SOD1, MAPK8, MAPK9, MAPK10, MAPK3, MAPK1, FOS, FOSB, FOSL2, JUN, JUNB, FOSL1, JUND, NFKB1, NFKB2, REL, RELA, RELB, TGFB1, TGFB2, TGFB3, TNF, SMAD1, SMAD2, SMAD5, SMAD6, SMAD9, SMAD3, SMAD4, SMAD7

Caption: Scheme of ROS signaling/effects and defense system in the skin. Exogenous and endogenous agents of skin cells generate ROS, whose excessive levels can cause cell damage. ROS modulate MAP signaling pathways leading to activation of the transcription factor AP-1 (activator protein 1) and NF-kB (nuclear factor kappa-light-chain-enhancer of activated B cells). They also induce: (A) a decrease in procollagen synthesis via blocking TGF-β/SMAD signaling; (B) an increase in the inflammatory processes; (C) an increase in collagen degradation via synthesis of matrix degenerating MMPs. Furthermore, ROS allow nuclear factor Nrf2 to detach from its cytoplasmic inhibitor, keap-1, to translocate to the nucleus and activate transcription of antioxidant genes. Melatonin () and α-MSH () are also stimulated by ROS to activate Nrf2 dependent-pathways and then the expression of antioxidant genes. The Nrf2 pathway is activated not only in different skin cells such as keratinocytes and melanocytes, but also in fibroblasts (). Modified by Sardy ().
